NOM1 (nucleolar protein with MIF4G domain 1)
Signalling relations curated in SPIKE. Organism: Homo sapiens.

Interacts with: PNKP (IP) [PMID 17353931]; PPP1CA (Y2H) [PMID 15231748]